A mathematical model

Component input_values
  values: MDFLW = 1.00051 L per minute

This is Guyton Model: Angiotensin (CellML model, repository biosimulations/biosimulations-physiome).

Publication: PMID 4334846

This is a CellML 1.1 version of the Angiotensin Module of the Guyton Circulation model. To run, click on "Solve using OpenCell" and all dependent files and components will be imported. To run offline, please download all files from the workspace into the same directory and open "angiotensin_parent.cellml" in OpenCell.
This CellML model has been validated. Due to the differences between procedural code (in this case C-code) and declarative languages (CellML), some aspects of the original model were not able to be encapsulated by the CellML model (such as the damping of variables). This may effect the transient behaviour of the model, however the steady-state behaviour would remain the same. The equations in this file and the steady-state output from the model conform to the results from the MODSIM program.
Arthur Guyton (1919-2003) was an American physiologist who became famous for his 1950s experiments in which he studied the physiology of cardiac output and its relationship with the peripheral circulation. The results of these experiments challenged the conventional wisdom that it was the heart itself that controlled cardiac output. Instead Guyton demonstrated that it was the need of the body tissues for oxygen which was the real regulator of cardiac output. The "Guyton Curves" describe the relationship between right atrial pressures and cardiac output, and they form a foundation for understanding the physiology of circulation.
The Guyton model of fluid, electrolyte, and circulatory regulation is an extensive mathematical model of human circulatory physiology, capable of simulating a variety of experimental conditions, and contains a number of linked subsystems relating to circulation and its neuroendocrine control.
This is a CellML translation of the Guyton model of the regulation of the circulatory system. The complete model consists of separate modules each of which characterise a separate physiological subsystems. The Circulation Dynamics is the primary system, to which other modules/blocks are connected. The other modules characterise the dynamics of the kidney, electrolytes and cell water, thirst and drinking, hormone regulation, autonomic regulation, cardiovascular system etc, and these feedback on the central circulation model. The CellML code in these modules is based on the C code from the programme C-MODSIM created by Dr Jean-Pierre Montani.
This particular CellML model describes the control functions of angiotensin, beginning with the control of angiotensin formation by the kidneys in response to changes in the rate of flow of fluid in the renal tubules at the macula densa (MDFLW), and extending through a series of curve-fitting and sensitivity controlled equations to determine the multiple feedback effects of angiotensin to control the various aspects of circulatory function.
There are several publications referring to the Guyton model. One of these papers is cited below:
Circulation: Overall Regulation, A.C. Guyton, T.G. Coleman, and H.J. Granger, 1972, Annual Review of Physiology , 34, 13-44. PubMed ID: 4334846